Hydroxyspheroidene
KEGG compound C15902

Properties:
  Formula: C41H62O2
  Exact mass: 586.4750
  Mol weight: 586.93

Reactions:
  Spheroidene + H2O <=> Hydroxyspheroidene (R07536, EC 4.2.1.131)
  Hydroxyspheroidene + 2 Oxygen + 4 Reduced ferredoxin + 4 H+ <=> Hydroxyspheroidenone + 3 H2O + 4 Oxidized ferredoxin (R07538, EC 1.14.15.9)

Pathways:
  Carotenoid biosynthesis (map00906)
  Metabolic pathways (map01100)
  Biosynthesis of secondary metabolites (map01110)

Classification:
  Lipids > PR  Prenol lipids > PR01 Isoprenoids > PR0107 C40 isoprenoids (tetraterpenes)

Cross-references:
  CAS: 1191-20-4
  PubChem: 47205221
  LIPIDMAPS: LMPR01070150
  KNApSAcK: C00022902
  NIKKAJI: J1.083.648D
